gamma-Hexachlorocyclohexane degradation (pae00361)

Organism: Pseudomonas aeruginosa PAO1
Source: PAMDB

Proteins:
Alkaline phosphatase (phoA, PA3296); acetylpolyamine aminohydrolase (aphA, PA1409)

Metabolites:
Carbon dioxide; Glycolic acid; Hydroquinone; Phosphate; Succinic acid; Water